MNXR195442: tartronate-semialdehyde synthase

Reaction: CO2 (MNXM13) + (2R)-tartronate semialdehyde (MNXM1559988) = H(+) (MNXM1) + 2 glyoxylate (MNXM69)
Mass and charge balanced.
Compounds:
- CO2 (MNXM13; chebi:16526), CO2, charge 0, SMILES O=C=O
- (2R)-tartronate semialdehyde (MNXM1559988; metacycM:CPD-26279), C3H3O4, charge -1, SMILES O=C[C@@H](O)C(=O)[O-]
- H(+) (MNXM1; mnx:PROTON), H, charge 1, SMILES [H+]
- glyoxylate (MNXM69; chebi:36655), C2HO3, charge -1, SMILES O=CC(=O)[O-]
EC numbers: 4.1.1.47 (tartronate-semialdehyde synthase)

The same reaction in each source database:
- MetaCyc GLYOCARBOLIG-RXN: 2 glyoxylate + H+ => (2R)-tartronate semialdehyde + CO2
